Type: protein
Organism: Homo sapiens

Targets:
- [this protein] up-regulates PI3K (complex) by binding. PMID 9435577
- [this protein] up-regulates the activity of PI3K (complex) by binding. PMID 19114990
- [this protein] up-regulates PIK3R1 by binding. PMID 9435577
- [this protein] up-regulates the activity of PIK3R1 by binding. PMID 19114990
- [this protein] up-regulates PIK3R2 by binding. PMID 9435577
- [this protein] up-regulates the activity of VPS39 by binding. PMID 12941698
- [this protein] up-regulates the activity of ZFYVE9 by binding. PMID 9865696
- [this protein] up-regulates PARD6A by phosphorylation at Ser345. PMID 23249950, PMID 15761148
- [this protein] up-regulates the activity of TGFBR1 by phosphorylation at Ser172, Thr176, Thr200, Thr204. PMID 8576253, PMID 7774578
- [this protein] up-regulates TGFBR1 by phosphorylation. PMID 26194464
- [this protein] up-regulates the activity of [this protein] by phosphorylation at Tyr259, Tyr336, Tyr424, Ser213, Ser409. PMID 9169454, PMID 9155023
- [this protein] up-regulates the activity of USP2 by phosphorylation at Ser207, Ser225. PMID 29490279
- [this protein] down-regulates the activity of [this protein] by phosphorylation at Ser416; regulator modified by phosphorylation:Ser213. PMID 9155023

Regulator: TGFBR2
Identifier: P37173
Protein name: TGF-beta receptor type-2